Pathway figure: An overview of red blood cell metabolic pathways, including the Emden Meyerhoff glycolytic pathway, the pentose phosphate pathway (PPP), the purine salvage pathway (PSP), and GSH homeostasis
Paper: Storing red blood cells with vitamin C and N-acetylcysteine prevents oxidative stress-related lesions: a metabolomics overview. Valeria Pallotta, et al. Blood Transfus. 2014 Jul;12(3):376-387. PMC4111820, F2

Caption: An overview of red blood cell metabolic pathways, including the Emden Meyerhoff glycolytic pathway, the pentose phosphate pathway (PPP), the purine salvage pathway (PSP), and GSH homeostasis. We also highlight how supplementation with N-acetylcysteine (NAC) and ascorbate (ASC) contributes to glutathione (GSH) homeostasis.
